MNXR180028: R06973_c

Reaction: 3-oxopropanoate + ADP = CO2 + acetaldehyde
Not balanced or not checked.
Compounds:
- 3-oxopropanoate (MNXM1368841; chebi:33190), C3H3O3, charge -1, SMILES O=CCC(=O)[O-]
- ADP (MNXM40333; chebi:456216), C10H12N5O10P2, charge -3, SMILES NC1=NC=NC2=C1N=CN2[C@@H]1O[C@H](COP(=O)([O-])OP(=O)([O-])[O-])[C@@H](O)[C@H]1O
- CO2 (MNXM13; chebi:16526), CO2, charge 0, SMILES O=C=O
- acetaldehyde (MNXM75; chebi:15343), C2H4O, charge 0, SMILES CC=O
EC numbers: 4.1.1.-

The same reaction in each source database:
- ModelSEED rxn31722 (R06973_c): ADP + 3-Oxopropanoate = CO2 + Acetaldehyde
